SynGO synapse annotation of Snap91
Organism: Rattus norvegicus
Type: Gene Ontology causal activity model
Rationale: In figures 3 and 5, the authors use immunogold electron microscopy to localize AP180 in rat synapses. Figure 3 is synapses from CA1 neurons and figure 5 is synapses from cerebellar granule cells on Purkinje neurons. 6/12/2017 Pim - The plasma membrane term of the postsynapse was selected as inferred canonical site of action for clathrin coat recruitment.. Experimental description: From results, "Two rats were processed for postembedding immunogold labelling..."
Gene products: Snap91

Annotated activities:
1. activity of Snap91 [electron microscopy, immunodetection assay: PMID 15558718]
   occurs in: postsynaptic membrane (part of Schaffer collateral - CA1 synapse) [PMID 15558718]
2. activity of Snap91 [electron microscopy, immunodetection assay: PMID 15558718]
   occurs in: postsynaptic membrane (part of parallel fiber to Purkinje cell synapse) [PMID 15558718]